MNXR183605: reaction in the MetaNetX namespace

Reaction: (Z)-glucobrassicin + Reduced flavin + O2 = 4-hydroxyglucobrassicin + Flavin + H2O
Not balanced or not checked.
Compounds:
- (Z)-glucobrassicin (MNXM1370102; chebi:187898), C16H19N2O9S2, charge -1, SMILES O=S(=O)([O-])O/N=C(/CC1=CNC2=CC=CC=C12)S[C@@H]1O[C@H](CO)[C@@H](O)[C@H](O)[C@H]1O
- Reduced flavin (MNXM728242; seedM:cpd21035), C12H11N4O2*, charge 0, SMILES [*]N1C2=CC(C)=C(C)C=C2NC2C(=O)NC(=O)N=C21
- O2 (MNXM735438; chebi:15379), O2, charge 0, SMILES O=O
- 4-hydroxyglucobrassicin (MNXM1370919; metacycM:4-HYDROXY-3-INDOLYLMETHYL-GLUCOSINOLATE), C16H19N2O10S2, charge -1, SMILES O=S(=O)([O-])O/N=C(/CC1=CNC2=C1C(O)=CC=C2)S[C@@H]1O[C@H](CO)[C@@H](O)[C@H](O)[C@H]1O
- Flavin (MNXM729101; seedM:cpd11630), C12H9N4O2*, charge 0, SMILES [*]N1C2=CC(C)=C(C)C=C2N=C2C(=O)NC(=O)N=C21
- H2O (WATER; mnx:WATER), H2O, charge 0, SMILES [H]O[H]
EC numbers: 1.14.13.M51

The same reaction in each source database:
- ModelSEED rxn40669: O2 + Glucobrassicin + Reduced flavin = H2O + H+ + 4-Hydroxyglucobrassicin + Flavin
